Current Understanding of the Pivotal Role of Mitochondrial Dynamics in Cardiovascular Diseases and Senescence
Current Understanding of the Pivotal Role of Mitochondrial Dynamics in Cardiovascular Diseases and Senescence. Yoshihiro Uchikado, et al. Front Cardiovasc Med. 2022;9:905072. PMC9157625, F2

Mitochondrial quality control by mitochondrial dynamics and mitophagy. Mitochondrial health is maintained through the interaction between mitochondrial dynamics and mitophagy which is a selective separation of damaged mitochondria by autophagy. Stress induces mitochondrial fission, which divides stress-damaged mitochondria by healthy and damaged parts. Damaged mitochondria result in accumulation of PINK1, which phosphorylates Mfn2, in turn activating Parkin. Parkin then ubiquitinates Mfn2, and the Mfn2-Parkin interaction triggers mitophagy. P62 is recruited and binds the Parkin-ubiquitinated substrates, linking them to LC3. Mitochondria are then engulfed after elongation of the isolation membrane, referred to as the autophagosome. Mitophagy by the PINK1-Mfn2-Parkin signaling pathway is achieved by elimination of damaged mitochondria. P, phosphorylation; Ub, Ubiquitination.

Automatic matches of the figure's words to Homo sapiens gene names (unchecked): IL1A, IL1B, CRMP1, UTRN, DENR, DNM1L, DAPK2, MFN2, PINK1, MAP1LC3A, GTF2H1, SQSTM1, KHDRBS1, NUP62, DCTN4
